# TRIM46
Organism: Homo sapiens
Identifier: Q7Z4K8
Protein name: Tripartite motif-containing protein 46

Regulation collected from pathway and interaction resources:
1. BIRC6+RPS27A complex activates TRIM46 [SIGNOR; PMID 34199813]
2. BIRC6+UBA52 complex activates TRIM46 [SIGNOR; PMID 34199813]
3. BIRC6+UBB complex activates TRIM46 [SIGNOR; PMID 34199813]
4. BIRC6+UBC complex activates TRIM46 [SIGNOR; PMID 34199813]
5. RPS27A+UBE2A complex activates TRIM46 [SIGNOR; PMID 34199813]
6. RPS27A+UBE2B complex activates TRIM46 [SIGNOR; PMID 34199813]
7. RPS27A+UBE2C complex activates TRIM46 [SIGNOR; PMID 34199813]
8. RPS27A+UBE2D1 complex activates TRIM46 [SIGNOR; PMID 34199813]
9. RPS27A+UBE2D2 complex activates TRIM46 [SIGNOR; PMID 34199813]
10. RPS27A+UBE2D3 complex activates TRIM46 [SIGNOR; PMID 34199813]
11. RPS27A+UBE2D4 complex activates TRIM46 [SIGNOR; PMID 34199813]
12. RPS27A+UBE2E1 complex activates TRIM46 [SIGNOR; PMID 34199813]
13. RPS27A+UBE2E2 complex activates TRIM46 [SIGNOR; PMID 34199813]
14. RPS27A+UBE2E3 complex activates TRIM46 [SIGNOR; PMID 34199813]
15. RPS27A+UBE2G1 complex activates TRIM46 [SIGNOR; PMID 34199813]
16. RPS27A+UBE2G2 complex activates TRIM46 [SIGNOR; PMID 34199813]
17. RPS27A+UBE2H complex activates TRIM46 [SIGNOR; PMID 34199813]
18. RPS27A+UBE2I complex activates TRIM46 [SIGNOR; PMID 34199813]
19. RPS27A+UBE2J1 complex activates TRIM46 [SIGNOR; PMID 34199813]
20. RPS27A+UBE2J2 complex activates TRIM46 [SIGNOR; PMID 34199813]
21. RPS27A+UBE2K complex activates TRIM46 [SIGNOR; PMID 34199813]
22. RPS27A+UBE2L3 complex activates TRIM46 [SIGNOR; PMID 34199813]
23. RPS27A+UBE2L5 complex activates TRIM46 [SIGNOR; PMID 34199813]
24. RPS27A+UBE2L6 complex activates TRIM46 [SIGNOR; PMID 34199813]
25. RPS27A+UBE2M complex activates TRIM46 [SIGNOR; PMID 34199813]
26. RPS27A+UBE2N complex activates TRIM46 [SIGNOR; PMID 34199813]
27. RPS27A+UBE2NL complex activates TRIM46 [SIGNOR; PMID 34199813]
28. RPS27A+UBE2Q1 complex activates TRIM46 [SIGNOR; PMID 34199813]
29. RPS27A+UBE2Q2 complex activates TRIM46 [SIGNOR; PMID 34199813]
30. RPS27A+UBE2R2 complex activates TRIM46 [SIGNOR; PMID 34199813]
31. RPS27A+UBE2S complex activates TRIM46 [SIGNOR; PMID 34199813]
32. RPS27A+UBE2T complex activates TRIM46 [SIGNOR; PMID 34199813]
33. RPS27A+UBE2U complex activates TRIM46 [SIGNOR; PMID 34199813]
34. RPS27A+UBE2V1 complex activates TRIM46 [SIGNOR; PMID 34199813]
35. RPS27A+UBE2V2 complex activates TRIM46 [SIGNOR; PMID 34199813]
36. RPS27A+UBE2W complex activates TRIM46 [SIGNOR; PMID 34199813]
37. RPS27A+UBE2Z complex activates TRIM46 [SIGNOR; PMID 34199813]
38. UBA52+UBE2A complex activates TRIM46 [SIGNOR; PMID 34199813]
39. UBA52+UBE2B complex activates TRIM46 [SIGNOR; PMID 34199813]
40. UBA52+UBE2C complex activates TRIM46 [SIGNOR; PMID 34199813]
41. UBA52+UBE2D1 complex activates TRIM46 [SIGNOR; PMID 34199813]
42. UBA52+UBE2D2 complex activates TRIM46 [SIGNOR; PMID 34199813]
43. UBA52+UBE2D3 complex activates TRIM46 [SIGNOR; PMID 34199813]
44. UBA52+UBE2D4 complex activates TRIM46 [SIGNOR; PMID 34199813]
45. UBA52+UBE2E1 complex activates TRIM46 [SIGNOR; PMID 34199813]
46. UBA52+UBE2E2 complex activates TRIM46 [SIGNOR; PMID 34199813]
47. UBA52+UBE2E3 complex activates TRIM46 [SIGNOR; PMID 34199813]
48. UBA52+UBE2G1 complex activates TRIM46 [SIGNOR; PMID 34199813]
49. UBA52+UBE2G2 complex activates TRIM46 [SIGNOR; PMID 34199813]
50. UBA52+UBE2H complex activates TRIM46 [SIGNOR; PMID 34199813]
51. UBA52+UBE2I complex activates TRIM46 [SIGNOR; PMID 34199813]
52. UBA52+UBE2J1 complex activates TRIM46 [SIGNOR; PMID 34199813]
53. UBA52+UBE2J2 complex activates TRIM46 [SIGNOR; PMID 34199813]
54. UBA52+UBE2K complex activates TRIM46 [SIGNOR; PMID 34199813]
55. UBA52+UBE2L3 complex activates TRIM46 [SIGNOR; PMID 34199813]
56. UBA52+UBE2L5 complex activates TRIM46 [SIGNOR; PMID 34199813]
57. UBA52+UBE2L6 complex activates TRIM46 [SIGNOR; PMID 34199813]
58. UBA52+UBE2M complex activates TRIM46 [SIGNOR; PMID 34199813]
59. UBA52+UBE2N complex activates TRIM46 [SIGNOR; PMID 34199813]
60. UBA52+UBE2NL complex activates TRIM46 [SIGNOR; PMID 34199813]
61. UBA52+UBE2Q1 complex activates TRIM46 [SIGNOR; PMID 34199813]
62. UBA52+UBE2Q2 complex activates TRIM46 [SIGNOR; PMID 34199813]
63. UBA52+UBE2R2 complex activates TRIM46 [SIGNOR; PMID 34199813]
64. UBA52+UBE2S complex activates TRIM46 [SIGNOR; PMID 34199813]
65. UBA52+UBE2T complex activates TRIM46 [SIGNOR; PMID 34199813]
66. UBA52+UBE2U complex activates TRIM46 [SIGNOR; PMID 34199813]
67. UBA52+UBE2V1 complex activates TRIM46 [SIGNOR; PMID 34199813]
68. UBA52+UBE2V2 complex activates TRIM46 [SIGNOR; PMID 34199813]
69. UBA52+UBE2W complex activates TRIM46 [SIGNOR; PMID 34199813]
70. UBA52+UBE2Z complex activates TRIM46 [SIGNOR; PMID 34199813]
71. UBB+UBE2A complex activates TRIM46 [SIGNOR; PMID 34199813]
72. UBB+UBE2B complex activates TRIM46 [SIGNOR; PMID 34199813]
73. UBB+UBE2C complex activates TRIM46 [SIGNOR; PMID 34199813]
74. UBB+UBE2D1 complex activates TRIM46 [SIGNOR; PMID 34199813]
75. UBB+UBE2D2 complex activates TRIM46 [SIGNOR; PMID 34199813]
76. UBB+UBE2D3 complex activates TRIM46 [SIGNOR; PMID 34199813]
77. UBB+UBE2D4 complex activates TRIM46 [SIGNOR; PMID 34199813]
78. UBB+UBE2E1 complex activates TRIM46 [SIGNOR; PMID 34199813]
79. UBB+UBE2E2 complex activates TRIM46 [SIGNOR; PMID 34199813]
80. UBB+UBE2E3 complex activates TRIM46 [SIGNOR; PMID 34199813]
81. UBB+UBE2G1 complex activates TRIM46 [SIGNOR; PMID 34199813]
82. UBB+UBE2G2 complex activates TRIM46 [SIGNOR; PMID 34199813]
83. UBB+UBE2H complex activates TRIM46 [SIGNOR; PMID 34199813]
84. UBB+UBE2I complex activates TRIM46 [SIGNOR; PMID 34199813]
85. UBB+UBE2J1 complex activates TRIM46 [SIGNOR; PMID 34199813]
86. UBB+UBE2J2 complex activates TRIM46 [SIGNOR; PMID 34199813]
87. UBB+UBE2K complex activates TRIM46 [SIGNOR; PMID 34199813]
88. UBB+UBE2L3 complex activates TRIM46 [SIGNOR; PMID 34199813]
89. UBB+UBE2L5 complex activates TRIM46 [SIGNOR; PMID 34199813]
90. UBB+UBE2L6 complex activates TRIM46 [SIGNOR; PMID 34199813]
91. UBB+UBE2M complex activates TRIM46 [SIGNOR; PMID 34199813]
92. UBB+UBE2N complex activates TRIM46 [SIGNOR; PMID 34199813]
93. UBB+UBE2NL complex activates TRIM46 [SIGNOR; PMID 34199813]
94. UBB+UBE2Q1 complex activates TRIM46 [SIGNOR; PMID 34199813]
95. UBB+UBE2Q2 complex activates TRIM46 [SIGNOR; PMID 34199813]
96. UBB+UBE2R2 complex activates TRIM46 [SIGNOR; PMID 34199813]
97. UBB+UBE2S complex activates TRIM46 [SIGNOR; PMID 34199813]
98. UBB+UBE2T complex activates TRIM46 [SIGNOR; PMID 34199813]
99. UBB+UBE2U complex activates TRIM46 [SIGNOR; PMID 34199813]
100. UBB+UBE2V1 complex activates TRIM46 [SIGNOR; PMID 34199813]
101. UBB+UBE2V2 complex activates TRIM46 [SIGNOR; PMID 34199813]
102. UBB+UBE2W complex activates TRIM46 [SIGNOR; PMID 34199813]
103. UBB+UBE2Z complex activates TRIM46 [SIGNOR; PMID 34199813]
104. UBC+UBE2A complex activates TRIM46 [SIGNOR; PMID 34199813]
105. UBC+UBE2B complex activates TRIM46 [SIGNOR; PMID 34199813]
106. UBC+UBE2C complex activates TRIM46 [SIGNOR; PMID 34199813]
107. UBC+UBE2D1 complex activates TRIM46 [SIGNOR; PMID 34199813]
108. UBC+UBE2D2 complex activates TRIM46 [SIGNOR; PMID 34199813]
109. UBC+UBE2D3 complex activates TRIM46 [SIGNOR; PMID 34199813]
110. UBC+UBE2D4 complex activates TRIM46 [SIGNOR; PMID 34199813]
111. UBC+UBE2E1 complex activates TRIM46 [SIGNOR; PMID 34199813]
112. UBC+UBE2E2 complex activates TRIM46 [SIGNOR; PMID 34199813]
113. UBC+UBE2E3 complex activates TRIM46 [SIGNOR; PMID 34199813]
114. UBC+UBE2G1 complex activates TRIM46 [SIGNOR; PMID 34199813]
115. UBC+UBE2G2 complex activates TRIM46 [SIGNOR; PMID 34199813]
116. UBC+UBE2H complex activates TRIM46 [SIGNOR; PMID 34199813]
117. UBC+UBE2I complex activates TRIM46 [SIGNOR; PMID 34199813]
118. UBC+UBE2J1 complex activates TRIM46 [SIGNOR; PMID 34199813]
119. UBC+UBE2J2 complex activates TRIM46 [SIGNOR; PMID 34199813]
120. UBC+UBE2K complex activates TRIM46 [SIGNOR; PMID 34199813]
121. UBC+UBE2L3 complex activates TRIM46 [SIGNOR; PMID 34199813]
122. UBC+UBE2L5 complex activates TRIM46 [SIGNOR; PMID 34199813]
123. UBC+UBE2L6 complex activates TRIM46 [SIGNOR; PMID 34199813]
124. UBC+UBE2M complex activates TRIM46 [SIGNOR; PMID 34199813]
125. UBC+UBE2N complex activates TRIM46 [SIGNOR; PMID 34199813]
126. UBC+UBE2NL complex activates TRIM46 [SIGNOR; PMID 34199813]
127. UBC+UBE2Q1 complex activates TRIM46 [SIGNOR; PMID 34199813]
128. UBC+UBE2Q2 complex activates TRIM46 [SIGNOR; PMID 34199813]
129. UBC+UBE2R2 complex activates TRIM46 [SIGNOR; PMID 34199813]
130. UBC+UBE2S complex activates TRIM46 [SIGNOR; PMID 34199813]
131. UBC+UBE2T complex activates TRIM46 [SIGNOR; PMID 34199813]
132. UBC+UBE2U complex activates TRIM46 [SIGNOR; PMID 34199813]
133. UBC+UBE2V1 complex activates TRIM46 [SIGNOR; PMID 34199813]
134. UBC+UBE2V2 complex activates TRIM46 [SIGNOR; PMID 34199813]
135. UBC+UBE2W complex activates TRIM46 [SIGNOR; PMID 34199813]
136. UBC+UBE2Z complex activates TRIM46 [SIGNOR; PMID 34199813]
137. Binding partners, no direction known: AK5 [HPRD, SPIKE; PMID 16169070]

Intercellular roles and location: intracellular